Signaling by ERBB2 in Cancer

Organism: Homo sapiens
Source: Reactome R-HSA-1227990

Parent pathway: Diseases of signal transduction by growth factor receptors and second messengers
Child pathways:
- Constitutive Signaling by Overexpressed ERBB2
- Drug resistance in ERBB2 KD mutants
- Signaling by ERBB2 TMD/JMD mutants
- Signaling by ERBB2 KD Mutants
- Drug resistance in ERBB2 TMD/JMD mutants
- Signaling by ERBB2 ECD mutants

Gene amplification of the ERBB2 (HER2) oncogene is observed across various different cancer types. In addition to HER2 gene amplification, sequencing of tumour samples have revealed HER2 mutations, which fall within three major regions: the extracellular domain (ECD), transmembrane domain/ juxtamembrane domain (TMD/JMD) and kinase domain (KD). Based on the functional studies of their catalytic activity, signaling and drug sensitivity, as well as their time of occurence with respect to treatment, these mutation can be classified as primary mutations, that can be activating or silent, and may confer drug resistance, and secondary mutations, associated with development of drug resistance upon initial response to targeted therapy.
Overexpression of ERBB2 (HER2) protein, usually as a consequence of ERBB2 gene amplification, leads to formation of constitutively active, growth factor independent, ERBB2 homodimers, which are sensitive to the therapeutic antibody trastuzumab (herceptin) (Pickl and Ries 2009).
Co-overexpression of ERBB2 and its dimerization partner ERBB3 leads to formation of both ERBB2 homodimers and ERRB2:ERBB3 heterodimers and is associated with chemotherapy resistance and reduced relapse-free and overall survival (Spears et al. 2012).
Mutations in the kinase domain (KD) of ERBB2 result in constitutive activation of ERBB2 signaling, facilitate heterodimerization of ERBB2 with other EGFR family members and increase the signaling intensity (Kancha et al. 2011). Functionally studied ERBB2 KD mutants include ERBB2 L755S, ERBB2 L755P, ERBB2 I767M, ERBB2 D769H, ERBB2 V777L, ERBB2 G778_P780dup, ERBB2 T798I, ERBB2 T798M, ERBB2 V842I, ERBB2 T862A, ERBB2 L869R, ERBB2 H878Y and ERBB2 R896C (Kancha et al. 2011, Bose et al. 2013, Collier et al. 2013, Hu, Wan et al. 2015; Hu, Hu et al. 2015, Hanker et al. 2017, Croessmann et al. 2019).
Sensitivity to tyrosine kinase inhibitors (TKIs) and the therapeutic antibody trastuzumab (herceptin) differs between different ERBB2 KD mutants (Bose et al. 2013, Rexer et al. 2013, Nagano et al. 2018).
ERBB2 extracellular domain (ECD) mutants harbor missense mutations that lead to substitutions of amino acid residues in the heterodimerization arm contact surface, involved in formation of ERBB2 heterodimers (Greulich et al. 2012).
Recurrent missense mutations in regions encoding the transmembrane domain (TMD) and the juxtamembrane domain (JMD) are frequently reported in cancer. TMD and JMD mutations can activate ERBB2 signaling by improving the active dimer interface or by stabilizing the active conformation (Ou et al. 2017, Pahuja et al. 2018).
ERBB2 TMD/JMD mutants differ in their sensitivity to the therapeutic antibody pertuzumab, which blocks ligand-driven heterodimerization of ERBB2 (Pahuja et al. 2018).
PMID: 21638049, 23843458, 30449325, 28274957, 31292270, 18978815, 25853726, 26375550, 23220880, 29967253, 30314968, 27903463, 23948973, 22908275, 22046346

Genes (sub-pathways included) (28): 5046, 5082, BTC, CDC37, EGF, EGFR, ERBB2, ERBB3, ERBB4, ERBIN, EREG, GAB1, GRB2, HBEGF, HRAS, HSP90AA1, KRAS, NRAS, NRG1, NRG2, NRG3, NRG4, PIK3CA, PIK3R1, PLCG1, PTPN12, SHC1, SOS1